One lipid class (a kind of N-acetyl-beta-D-galactosaminyl-(1->4)-[alpha-N-glycoloylneuraminosyl-(2->3)]-beta-D-galactosyl-(1->3)-N-acetyl-beta-D-galactosaminyl-(1->4)-beta-D-galactosyl-(1->4)-beta-D-glucosyl-(11')-ceramide(1-)), from SwissLipids.
SMILES: O[C@H]1[C@H]([C@H](O[C@H]([C@@H]1O)O[C@@H]2[C@H](O[C@@H](OC[C@@H]([C@@H](/C=C/CCCCCCCCCCCCC)O)NC(=O)*)[C@@H]([C@H]2O)O)CO)CO)O[C@H]3[C@@H]([C@H]([C@@H](O)[C@H](O3)CO)O[C@@H]4O[C@@H]([C@@H]([C@@H]([C@H]4O)O[C@]5(O[C@]([C@@H]([C@H](C5)O)NC(CO)=O)([C@@H]([C@@H](CO)O)O)[H])C([O-])=O)O[C@H]6[C@@H]([C@H]([C@@H](O)[C@H](O6)CO)O)NC(C)=O)CO)NC(C)=O

Name of this entry: Ganglioside GalNAc-GM1b(NeuGc)(d18:1(4E)).